# PDE3A (phosphodiesterase 3A)

Organism: Homo sapiens
Source: PhosphoSitePlus regulatory sites

Modified sites with a known effect (5):
- S292 phosphorylation: VFKRRRRsSSVVSAE | function: molecular association, regulation; enzymatic activity, induced | protein binding: SERCA2 (induced); AKAP7 (effect not reported) | PMID 25593322
- S293 phosphorylation: FKRRRRSsSVVSAEM | function: molecular association, regulation; enzymatic activity, induced | protein binding: SERCA2 (induced); AKAP7 (effect not reported) | PMID 25593322
- S312 phosphorylation: SKSHRRTsLPCIPRE | function: enzymatic activity, induced | PMID 19261611
- S428 phosphorylation: IPKRLRRsLPPGLLR | function: molecular association, regulation; enzymatic activity, induced | process: cell growth, induced | protein binding: 14-3-3 beta (induced); 14-3-3 sigma (induced) | PMID 16153182; 19261611; 25961942
- S438 phosphorylation: PGLLRRVsSTWTTTT | function: enzymatic activity, induced | process: cell growth, induced | PMID 25961942

Protein type: EC 3.1.4.17; Membrane protein, integral; Membrane protein, multi-pass; Nucleotide Metabolism - purine; Phosphodiesterase
UniProt: Q14432
